EC 2.1.1.270: (+)-6a-hydroxymaackiain 3-O-methyltransferase

Reaction catalysed:
- (+)-6a-hydroxymaackiain + S-adenosyl-L-methionine = (+)-pisatin + S-adenosyl-L-homocysteine + H(+)
Other names: HM3OMT
Comments:
- The protein from the plant Pisum sativum (garden pea) methylates (+)-6a-hydroxymaackiain at the 3-position.
- It also methylates 2,7,4'-trihydroxyisoflavanone on the 4'-position (cf. EC 2.1.1.212).
Class: Transferases (EC 2.-.-.-) > Transferring one-carbon groups (EC 2.1.-.-) > Methyltransferases (EC 2.1.1.-)
Rhea reactions: (+)-6a-hydroxymaackiain + S-adenosyl-L-methionine = (+)-pisatin + S-adenosyl-L-homocysteine + H(+) (RHEA:35471)

Swiss-Prot proteins (2 in 1 organisms):
- Pisum sativum (Garden pea) (Lathyrus oleraceus): HMM1 (O24305), HMM2 (P0DH60)
